Regulon: RCO1 regulon
Species: Saccharomyces cerevisiae S288C
Database: Gene Ontology annotations (SGD)
Regulator gene: S000004680, Rco1p

Activated targets (2):
- IME2 (S000003642), protein kinase IME2: target of positive regulation of transcription by RNA polymerase II, mutant phenotype, PMID 24358376
- IME1 (S000003854), transcription factor IME1: target of positive regulation of transcription by RNA polymerase II, mutant phenotype, PMID 24358376
